One subsystem of sintGEM, a genome-scale metabolic model of Sungouiella intermedia: 568 reactions and 35 genes (part 4 of 5).

320. CL synthase (1-16:1, 2-18:1, 3-16:1, 4-16:1), mitochondrial membrane, EC 2.7.8.41
   CDP-diacylglycerol (1-16:1, 2-18:1) + phosphatidylglycerol (1-16:1, 2-16:1) → H+ + CMP + cardiolipin (1-16:1, 2-18:1, 3-16:1, 4-16:1)  (mitochondrial membrane)
   Genes: YDL142C [Seq_1084]
   Evidence: PMID 22345606

321. PG phospholipase C (1-16:1, 2-16:1), mitochondrial membrane, EC 3.1.4.-
   H2O + phosphatidylglycerol (1-16:1, 2-16:1) → H+ + glycerol 3-phosphate + diglyceride (1-16:1, 2-16:1)  (mitochondrial membrane)
   Genes: YPL206C [Seq_2714]
   Evidence: PMID 22345606

322. phosphatidylglycerolphosphate synthase (1-18:0, 2-16:1), mitochondrial membrane, EC 2.7.8.5
   CDP-diacylglycerol (1-18:0, 2-16:1) + glycerol 3-phosphate → H+ + CMP + 3-(3-sn-phosphatidyl)-sn-glycerol 1-phosphate (1-18:0, 2-16:1)  (mitochondrial membrane)
   Genes: YCL004W [Seq_2428]
   Evidence: PMID 22345606

323. PGP phosphatase (1-18:0, 2-16:1), mitochondrial membrane, EC 3.1.3.27
   3-(3-sn-phosphatidyl)-sn-glycerol 1-phosphate (1-18:0, 2-16:1) + H2O → phosphate + phosphatidylglycerol (1-18:0, 2-16:1)  (mitochondrial membrane)
   Genes: YHR100C [Seq_2023]
   Evidence: PMID 22345606

324. CL synthase (1-16:0, 2-16:1, 3-18:0, 4-16:1), mitochondrial membrane, EC 2.7.8.41
   CDP-diacylglycerol (1-16:0, 2-16:1) + phosphatidylglycerol (1-18:0, 2-16:1) → H+ + CMP + cardiolipin (1-16:0, 2-16:1, 3-18:0, 4-16:1)  (mitochondrial membrane)
   Genes: YDL142C [Seq_1084]
   Evidence: PMID 22345606

325. CL (1-16:0, 2-16:1, 3-18:0, 4-16:1) phospholipase (1-position), mitochondrial membrane, EC 3.5.1.-
   H2O + cardiolipin (1-16:0, 2-16:1, 3-18:0, 4-16:1) → H+ + palmitate + monolysocardiolipin (2-16:1, 3-18:0, 4-16:1)  (mitochondrial membrane)
   Genes: YGR110W [Seq_3386]
   Evidence: PMID 22345606

326. CL (1-16:0, 2-16:1, 3-18:0, 4-16:1) phospholipase (3-position), mitochondrial membrane, EC 3.5.1.-
   H2O + cardiolipin (1-16:0, 2-16:1, 3-18:0, 4-16:1) → H+ + stearate + monolysocardiolipin (1-16:0, 2-16:1, 4-16:1)  (mitochondrial membrane)
   Genes: YGR110W [Seq_3386]
   Evidence: PMID 22345606

327. CL synthase (1-16:1, 2-16:1, 3-18:0, 4-16:1), mitochondrial membrane, EC 2.7.8.41
   CDP-diacylglycerol (1-16:1, 2-16:1) + phosphatidylglycerol (1-18:0, 2-16:1) → H+ + CMP + cardiolipin (1-16:1, 2-16:1, 3-18:0, 4-16:1)  (mitochondrial membrane)
   Genes: YDL142C [Seq_1084]
   Evidence: PMID 22345606

328. CL synthase (1-18:0, 2-16:1, 3-18:0, 4-16:1), mitochondrial membrane, EC 2.7.8.41
   CDP-diacylglycerol (1-18:0, 2-16:1) + phosphatidylglycerol (1-18:0, 2-16:1) → H+ + CMP + cardiolipin (1-18:0, 2-16:1, 3-18:0, 4-16:1)  (mitochondrial membrane)
   Genes: YDL142C [Seq_1084]
   Evidence: PMID 22345606

329. CL (1-18:0, 2-16:1, 3-18:0, 4-16:1) phospholipase (1-position), mitochondrial membrane, EC 3.5.1.-
   H2O + cardiolipin (1-18:0, 2-16:1, 3-18:0, 4-16:1) → H+ + monolysocardiolipin (2-16:1, 3-18:0, 4-16:1) + stearate  (mitochondrial membrane)
   Genes: YGR110W [Seq_3386]
   Evidence: PMID 22345606

330. CL (1-18:0, 2-16:1, 3-18:0, 4-16:1) phospholipase (3-position), mitochondrial membrane, EC 3.5.1.-
   H2O + cardiolipin (1-18:0, 2-16:1, 3-18:0, 4-16:1) → H+ + stearate + monolysocardiolipin (1-18:0, 2-16:1, 4-16:1)  (mitochondrial membrane)
   Genes: YGR110W [Seq_3386]
   Evidence: PMID 22345606

331. CL synthase (1-18:1, 2-16:1, 3-18:0, 4-16:1), mitochondrial membrane, EC 2.7.8.41
   CDP-diacylglycerol (1-18:1, 2-16:1) + phosphatidylglycerol (1-18:0, 2-16:1) → H+ + CMP + cardiolipin (1-18:1, 2-16:1, 3-18:0, 4-16:1)  (mitochondrial membrane)
   Genes: YDL142C [Seq_1084]
   Evidence: PMID 22345606

332. CL synthase (1-16:0, 2-18:1, 3-18:0, 4-16:1), mitochondrial membrane, EC 2.7.8.41
   CDP-diacylglycerol (1-16:0, 2-18:1) + phosphatidylglycerol (1-18:0, 2-16:1) → H+ + CMP + cardiolipin (1-16:0, 2-18:1, 3-18:0, 4-16:1)  (mitochondrial membrane)
   Genes: YDL142C [Seq_1084]
   Evidence: PMID 22345606

333. CL (1-16:0, 2-18:1, 3-18:0, 4-16:1) phospholipase (1-position), mitochondrial membrane, EC 3.5.1.-
   H2O + cardiolipin (1-16:0, 2-18:1, 3-18:0, 4-16:1) → H+ + palmitate + monolysocardiolipin (2-18:1, 3-18:0, 4-16:1)  (mitochondrial membrane)
   Genes: YGR110W [Seq_3386]
   Evidence: PMID 22345606

334. CL (1-16:0, 2-18:1, 3-18:0, 4-16:1) phospholipase (3-position), mitochondrial membrane, EC 3.5.1.-
   H2O + cardiolipin (1-16:0, 2-18:1, 3-18:0, 4-16:1) → H+ + stearate + monolysocardiolipin (1-16:0, 2-18:1, 4-16:1)  (mitochondrial membrane)
   Genes: YGR110W [Seq_3386]
   Evidence: PMID 22345606

335. CL synthase (1-16:1, 2-18:1, 3-18:0, 4-16:1), mitochondrial membrane, EC 2.7.8.41
   CDP-diacylglycerol (1-16:1, 2-18:1) + phosphatidylglycerol (1-18:0, 2-16:1) → H+ + CMP + cardiolipin (1-16:1, 2-18:1, 3-18:0, 4-16:1)  (mitochondrial membrane)
   Genes: YDL142C [Seq_1084]
   Evidence: PMID 22345606

336. PG phospholipase C (1-18:0, 2-16:1), mitochondrial membrane, EC 3.1.4.-
   H2O + phosphatidylglycerol (1-18:0, 2-16:1) → H+ + glycerol 3-phosphate + diglyceride (1-18:0, 2-16:1)  (mitochondrial membrane)
   Genes: YPL206C [Seq_2714]
   Evidence: PMID 22345606

337. phosphatidylglycerolphosphate synthase (1-18:1, 2-16:1), mitochondrial membrane, EC 2.7.8.5
   CDP-diacylglycerol (1-18:1, 2-16:1) + glycerol 3-phosphate → H+ + CMP + 3-(3-sn-phosphatidyl)-sn-glycerol 1-phosphate (1-18:1, 2-16:1)  (mitochondrial membrane)
   Genes: YCL004W [Seq_2428]
   Evidence: PMID 22345606

338. PGP phosphatase (1-18:1, 2-16:1), mitochondrial membrane, EC 3.1.3.27
   3-(3-sn-phosphatidyl)-sn-glycerol 1-phosphate (1-18:1, 2-16:1) + H2O → phosphate + phosphatidylglycerol (1-18:1, 2-16:1)  (mitochondrial membrane)
   Genes: YHR100C [Seq_2023]
   Evidence: PMID 22345606

339. CL synthase (1-16:0, 2-16:1, 3-18:1, 4-16:1), mitochondrial membrane, EC 2.7.8.41
   CDP-diacylglycerol (1-16:0, 2-16:1) + phosphatidylglycerol (1-18:1, 2-16:1) → H+ + CMP + cardiolipin (1-16:0, 2-16:1, 3-18:1, 4-16:1)  (mitochondrial membrane)
   Genes: YDL142C [Seq_1084]
   Evidence: PMID 22345606

340. CL synthase (1-16:1, 2-16:1, 3-18:1, 4-16:1), mitochondrial membrane, EC 2.7.8.41
   CDP-diacylglycerol (1-16:1, 2-16:1) + phosphatidylglycerol (1-18:1, 2-16:1) → H+ + CMP + cardiolipin (1-16:1, 2-16:1, 3-18:1, 4-16:1)  (mitochondrial membrane)
   Genes: YDL142C [Seq_1084]
   Evidence: PMID 22345606

341. CL synthase (1-18:0, 2-16:1, 3-18:1, 4-16:1), mitochondrial membrane, EC 2.7.8.41
   CDP-diacylglycerol (1-18:0, 2-16:1) + phosphatidylglycerol (1-18:1, 2-16:1) → H+ + CMP + cardiolipin (1-18:0, 2-16:1, 3-18:1, 4-16:1)  (mitochondrial membrane)
   Genes: YDL142C [Seq_1084]
   Evidence: PMID 22345606

342. CL synthase (1-18:1, 2-16:1, 3-18:1, 4-16:1), mitochondrial membrane, EC 2.7.8.41
   CDP-diacylglycerol (1-18:1, 2-16:1) + phosphatidylglycerol (1-18:1, 2-16:1) → H+ + CMP + cardiolipin (1-18:1, 2-16:1, 3-18:1, 4-16:1)  (mitochondrial membrane)
   Genes: YDL142C [Seq_1084]
   Evidence: PMID 22345606

343. CL synthase (1-16:0, 2-18:1, 3-18:1, 4-16:1), mitochondrial membrane, EC 2.7.8.41
   CDP-diacylglycerol (1-16:0, 2-18:1) + phosphatidylglycerol (1-18:1, 2-16:1) → H+ + CMP + cardiolipin (1-16:0, 2-18:1, 3-18:1, 4-16:1)  (mitochondrial membrane)
   Genes: YDL142C [Seq_1084]
   Evidence: PMID 22345606

344. CL synthase (1-16:1, 2-18:1, 3-18:1, 4-16:1), mitochondrial membrane, EC 2.7.8.41
   CDP-diacylglycerol (1-16:1, 2-18:1) + phosphatidylglycerol (1-18:1, 2-16:1) → H+ + CMP + cardiolipin (1-16:1, 2-18:1, 3-18:1, 4-16:1)  (mitochondrial membrane)
   Genes: YDL142C [Seq_1084]
   Evidence: PMID 22345606

345. PG phospholipase C (1-18:1, 2-16:1), mitochondrial membrane, EC 3.1.4.-
   H2O + phosphatidylglycerol (1-18:1, 2-16:1) → H+ + glycerol 3-phosphate + diglyceride (1-18:1, 2-16:1)  (mitochondrial membrane)
   Genes: YPL206C [Seq_2714]
   Evidence: PMID 22345606

346. phosphatidylglycerolphosphate synthase (1-16:0, 2-18:1), mitochondrial membrane, EC 2.7.8.5
   CDP-diacylglycerol (1-16:0, 2-18:1) + glycerol 3-phosphate → H+ + CMP + 3-(3-sn-phosphatidyl)-sn-glycerol 1-phosphate (1-16:0, 2-18:1)  (mitochondrial membrane)
   Genes: YCL004W [Seq_2428]
   Evidence: PMID 22345606

347. PGP phosphatase (1-16:0, 2-18:1), mitochondrial membrane, EC 3.1.3.27
   3-(3-sn-phosphatidyl)-sn-glycerol 1-phosphate (1-16:0, 2-18:1) + H2O → phosphate + phosphatidylglycerol (1-16:0, 2-18:1)  (mitochondrial membrane)
   Genes: YHR100C [Seq_2023]
   Evidence: PMID 22345606

348. CL synthase (1-16:0, 2-16:1, 3-16:0, 4-18:1), mitochondrial membrane, EC 2.7.8.41
   CDP-diacylglycerol (1-16:0, 2-16:1) + phosphatidylglycerol (1-16:0, 2-18:1) → H+ + CMP + cardiolipin (1-16:0, 2-16:1, 3-16:0, 4-18:1)  (mitochondrial membrane)
   Genes: YDL142C [Seq_1084]
   Evidence: PMID 22345606

349. CL (1-16:0, 2-16:1, 3-16:0, 4-18:1) phospholipase (1-position), mitochondrial membrane, EC 3.5.1.-
   H2O + cardiolipin (1-16:0, 2-16:1, 3-16:0, 4-18:1) → H+ + palmitate + monolysocardiolipin (2-16:1, 3-16:0, 4-18:1)  (mitochondrial membrane)
   Genes: YGR110W [Seq_3386]
   Evidence: PMID 22345606

350. CL (1-16:0, 2-16:1, 3-16:0, 4-18:1) phospholipase (3-position), mitochondrial membrane, EC 3.5.1.-
   H2O + cardiolipin (1-16:0, 2-16:1, 3-16:0, 4-18:1) → H+ + palmitate + monolysocardiolipin (1-16:0, 2-16:1, 4-18:1)  (mitochondrial membrane)
   Genes: YGR110W [Seq_3386]
   Evidence: PMID 22345606

351. CL synthase (1-16:1, 2-16:1, 3-16:0, 4-18:1), mitochondrial membrane, EC 2.7.8.41
   CDP-diacylglycerol (1-16:1, 2-16:1) + phosphatidylglycerol (1-16:0, 2-18:1) → H+ + CMP + cardiolipin (1-16:1, 2-16:1, 3-16:0, 4-18:1)  (mitochondrial membrane)
   Genes: YDL142C [Seq_1084]
   Evidence: PMID 22345606

352. CL synthase (1-18:0, 2-16:1, 3-16:0, 4-18:1), mitochondrial membrane, EC 2.7.8.41
   CDP-diacylglycerol (1-18:0, 2-16:1) + phosphatidylglycerol (1-16:0, 2-18:1) → H+ + CMP + cardiolipin (1-18:0, 2-16:1, 3-16:0, 4-18:1)  (mitochondrial membrane)
   Genes: YDL142C [Seq_1084]
   Evidence: PMID 22345606

353. CL (1-18:0, 2-16:1, 3-16:0, 4-18:1) phospholipase (1-position), mitochondrial membrane, EC 3.5.1.-
   H2O + cardiolipin (1-18:0, 2-16:1, 3-16:0, 4-18:1) → H+ + monolysocardiolipin (2-16:1, 3-16:0, 4-18:1) + stearate  (mitochondrial membrane)
   Genes: YGR110W [Seq_3386]
   Evidence: PMID 22345606

354. CL (1-18:0, 2-16:1, 3-16:0, 4-18:1) phospholipase (3-position), mitochondrial membrane, EC 3.5.1.-
   H2O + cardiolipin (1-18:0, 2-16:1, 3-16:0, 4-18:1) → H+ + palmitate + monolysocardiolipin (1-18:0, 2-16:1, 4-18:1)  (mitochondrial membrane)
   Genes: YGR110W [Seq_3386]
   Evidence: PMID 22345606

355. CL synthase (1-18:1, 2-16:1, 3-16:0, 4-18:1), mitochondrial membrane, EC 2.7.8.41
   CDP-diacylglycerol (1-18:1, 2-16:1) + phosphatidylglycerol (1-16:0, 2-18:1) → H+ + CMP + cardiolipin (1-18:1, 2-16:1, 3-16:0, 4-18:1)  (mitochondrial membrane)
   Genes: YDL142C [Seq_1084]
   Evidence: PMID 22345606

356. CL synthase (1-16:0, 2-18:1, 3-16:0, 4-18:1), mitochondrial membrane, EC 2.7.8.41
   CDP-diacylglycerol (1-16:0, 2-18:1) + phosphatidylglycerol (1-16:0, 2-18:1) → H+ + CMP + cardiolipin (1-16:0, 2-18:1, 3-16:0, 4-18:1)  (mitochondrial membrane)
   Genes: YDL142C [Seq_1084]
   Evidence: PMID 22345606

357. CL (1-16:0, 2-18:1, 3-16:0, 4-18:1) phospholipase (1-position), mitochondrial membrane, EC 3.5.1.-
   H2O + cardiolipin (1-16:0, 2-18:1, 3-16:0, 4-18:1) → H+ + palmitate + monolysocardiolipin (2-18:1, 3-16:0, 4-18:1)  (mitochondrial membrane)
   Genes: YGR110W [Seq_3386]
   Evidence: PMID 22345606

358. CL (1-16:0, 2-18:1, 3-16:0, 4-18:1) phospholipase (3-position), mitochondrial membrane, EC 3.5.1.-
   H2O + cardiolipin (1-16:0, 2-18:1, 3-16:0, 4-18:1) → H+ + palmitate + monolysocardiolipin (1-16:0, 2-18:1, 4-18:1)  (mitochondrial membrane)
   Genes: YGR110W [Seq_3386]
   Evidence: PMID 22345606

359. CL synthase (1-16:1, 2-18:1, 3-16:0, 4-18:1), mitochondrial membrane, EC 2.7.8.41
   CDP-diacylglycerol (1-16:1, 2-18:1) + phosphatidylglycerol (1-16:0, 2-18:1) → H+ + CMP + cardiolipin (1-16:1, 2-18:1, 3-16:0, 4-18:1)  (mitochondrial membrane)
   Genes: YDL142C [Seq_1084]
   Evidence: PMID 22345606

360. PG phospholipase C (1-16:0, 2-18:1), mitochondrial membrane, EC 3.1.4.-
   H2O + phosphatidylglycerol (1-16:0, 2-18:1) → H+ + glycerol 3-phosphate + diglyceride (1-16:0, 2-18:1)  (mitochondrial membrane)
   Genes: YPL206C [Seq_2714]
   Evidence: PMID 22345606

361. phosphatidylglycerolphosphate synthase (1-16:1, 2-18:1), mitochondrial membrane, EC 2.7.8.5
   CDP-diacylglycerol (1-16:1, 2-18:1) + glycerol 3-phosphate → H+ + CMP + 3-(3-sn-phosphatidyl)-sn-glycerol 1-phosphate (1-16:1, 2-18:1)  (mitochondrial membrane)
   Genes: YCL004W [Seq_2428]
   Evidence: PMID 22345606

362. PGP phosphatase (1-16:1, 2-18:1), mitochondrial membrane, EC 3.1.3.27
   3-(3-sn-phosphatidyl)-sn-glycerol 1-phosphate (1-16:1, 2-18:1) + H2O → phosphate + phosphatidylglycerol (1-16:1, 2-18:1)  (mitochondrial membrane)
   Genes: YHR100C [Seq_2023]
   Evidence: PMID 22345606

363. CL synthase (1-16:0, 2-16:1, 3-16:1, 4-18:1), mitochondrial membrane, EC 2.7.8.41
   CDP-diacylglycerol (1-16:0, 2-16:1) + phosphatidylglycerol (1-16:1, 2-18:1) → H+ + CMP + cardiolipin (1-16:0, 2-16:1, 3-16:1, 4-18:1)  (mitochondrial membrane)
   Genes: YDL142C [Seq_1084]
   Evidence: PMID 22345606

364. CL synthase (1-16:1, 2-16:1, 3-16:1, 4-18:1), mitochondrial membrane, EC 2.7.8.41
   CDP-diacylglycerol (1-16:1, 2-16:1) + phosphatidylglycerol (1-16:1, 2-18:1) → H+ + CMP + cardiolipin (1-16:1, 2-16:1, 3-16:1, 4-18:1)  (mitochondrial membrane)
   Genes: YDL142C [Seq_1084]
   Evidence: PMID 22345606

365. CL synthase (1-18:0, 2-16:1, 3-16:1, 4-18:1), mitochondrial membrane, EC 2.7.8.41
   CDP-diacylglycerol (1-18:0, 2-16:1) + phosphatidylglycerol (1-16:1, 2-18:1) → H+ + CMP + cardiolipin (1-18:0, 2-16:1, 3-16:1, 4-18:1)  (mitochondrial membrane)
   Genes: YDL142C [Seq_1084]
   Evidence: PMID 22345606

366. CL synthase (1-18:1, 2-16:1, 3-16:1, 4-18:1), mitochondrial membrane, EC 2.7.8.41
   CDP-diacylglycerol (1-18:1, 2-16:1) + phosphatidylglycerol (1-16:1, 2-18:1) → H+ + CMP + cardiolipin (1-18:1, 2-16:1, 3-16:1, 4-18:1)  (mitochondrial membrane)
   Genes: YDL142C [Seq_1084]
   Evidence: PMID 22345606

367. CL synthase (1-16:0, 2-18:1, 3-16:1, 4-18:1), mitochondrial membrane, EC 2.7.8.41
   CDP-diacylglycerol (1-16:0, 2-18:1) + phosphatidylglycerol (1-16:1, 2-18:1) → H+ + CMP + cardiolipin (1-16:0, 2-18:1, 3-16:1, 4-18:1)  (mitochondrial membrane)
   Genes: YDL142C [Seq_1084]
   Evidence: PMID 22345606

368. CL synthase (1-16:1, 2-18:1, 3-16:1, 4-18:1), mitochondrial membrane, EC 2.7.8.41
   CDP-diacylglycerol (1-16:1, 2-18:1) + phosphatidylglycerol (1-16:1, 2-18:1) → H+ + CMP + cardiolipin (1-16:1, 2-18:1, 3-16:1, 4-18:1)  (mitochondrial membrane)
   Genes: YDL142C [Seq_1084]
   Evidence: PMID 22345606

369. PG phospholipase C (1-16:1, 2-18:1), mitochondrial membrane, EC 3.1.4.-
   H2O + phosphatidylglycerol (1-16:1, 2-18:1) → H+ + glycerol 3-phosphate + diglyceride (1-16:1, 2-18:1)  (mitochondrial membrane)
   Genes: YPL206C [Seq_2714]
   Evidence: PMID 22345606

370. CDP-diacylglycerol synthase (1-16:1, 2-16:1), mitochondrial membrane, EC 2.7.7.41
   CTP + H+ + phosphatidate (1-16:1, 2-16:1) ⇌ diphosphate + CDP-diacylglycerol (1-16:1, 2-16:1)  (mitochondrial membrane)
   Genes: YBR029C [Seq_2170]
   Evidence: PMID 22345606

371. CDP-diacylglycerol synthase (1-18:0, 2-16:1), mitochondrial membrane, EC 2.7.7.41
   CTP + H+ + phosphatidate (1-18:0, 2-16:1) ⇌ diphosphate + CDP-diacylglycerol (1-18:0, 2-16:1)  (mitochondrial membrane)
   Genes: YBR029C [Seq_2170]
   Evidence: PMID 22345606

372. CDP-diacylglycerol synthase (1-18:1, 2-16:1), mitochondrial membrane, EC 2.7.7.41
   CTP + H+ + phosphatidate (1-18:1, 2-16:1) ⇌ diphosphate + CDP-diacylglycerol (1-18:1, 2-16:1)  (mitochondrial membrane)
   Genes: YBR029C [Seq_2170]
   Evidence: PMID 22345606

373. CDP-diacylglycerol synthase (1-16:0, 2-18:1), mitochondrial membrane, EC 2.7.7.41
   CTP + H+ + phosphatidate (1-16:0, 2-18:1) ⇌ diphosphate + CDP-diacylglycerol (1-16:0, 2-18:1)  (mitochondrial membrane)
   Genes: YBR029C [Seq_2170]
   Evidence: PMID 22345606

374. CDP-diacylglycerol synthase (1-16:1, 2-18:1), mitochondrial membrane, EC 2.7.7.41
   CTP + H+ + phosphatidate (1-16:1, 2-18:1) ⇌ diphosphate + CDP-diacylglycerol (1-16:1, 2-18:1)  (mitochondrial membrane)
   Genes: YBR029C [Seq_2170]
   Evidence: PMID 22345606

375. PS decarboxylase (1-16:0, 2-16:1), mitochondrial membrane, EC 4.1.1.65
   H+ + phosphatidyl-L-serine (1-16:0, 2-16:1) → CO2 + phosphatidylethanolamine (1-16:0, 2-16:1)  (mitochondrial membrane)
   Genes: YNL169C [Seq_2132]
   Evidence: PMID 22345606

376. PS decarboxylase (1-16:1, 2-16:1), mitochondrial membrane, EC 4.1.1.65
   H+ + phosphatidyl-L-serine (1-16:1, 2-16:1) → CO2 + phosphatidylethanolamine (1-16:1, 2-16:1)  (mitochondrial membrane)
   Genes: YNL169C [Seq_2132]
   Evidence: PMID 22345606

377. PS decarboxylase (1-18:0, 2-16:1), mitochondrial membrane, EC 4.1.1.65
   H+ + phosphatidyl-L-serine (1-18:0, 2-16:1) → CO2 + phosphatidylethanolamine (1-18:0, 2-16:1)  (mitochondrial membrane)
   Genes: YNL169C [Seq_2132]
   Evidence: PMID 22345606

378. PS decarboxylase (1-18:1, 2-16:1), mitochondrial membrane, EC 4.1.1.65
   H+ + phosphatidyl-L-serine (1-18:1, 2-16:1) → CO2 + phosphatidylethanolamine (1-18:1, 2-16:1)  (mitochondrial membrane)
   Genes: YNL169C [Seq_2132]
   Evidence: PMID 22345606

379. PS decarboxylase (1-16:0, 2-18:1), mitochondrial membrane, EC 4.1.1.65
   H+ + phosphatidyl-L-serine (1-16:0, 2-18:1) → CO2 + phosphatidylethanolamine (1-16:0, 2-18:1)  (mitochondrial membrane)
   Genes: YNL169C [Seq_2132]
   Evidence: PMID 22345606

380. PS decarboxylase (1-16:1, 2-18:1), mitochondrial membrane, EC 4.1.1.65
   H+ + phosphatidyl-L-serine (1-16:1, 2-18:1) → CO2 + phosphatidylethanolamine (1-16:1, 2-18:1)  (mitochondrial membrane)
   Genes: YNL169C [Seq_2132]
   Evidence: PMID 22345606

381. PS decarboxylase (1-18:0, 2-18:1), mitochondrial membrane, EC 4.1.1.65
   H+ + phosphatidyl-L-serine (1-18:0, 2-18:1) → CO2 + phosphatidylethanolamine (1-18:0, 2-18:1)  (mitochondrial membrane)
   Genes: YNL169C [Seq_2132]
   Evidence: PMID 22345606

382. PS decarboxylase (1-18:1, 2-18:1), mitochondrial membrane, EC 4.1.1.65
   H+ + phosphatidyl-L-serine (1-18:1, 2-18:1) → CO2 + phosphatidylethanolamine (1-18:1, 2-18:1)  (mitochondrial membrane)
   Genes: YNL169C [Seq_2132]
   Evidence: PMID 22345606

383. PS decarboxylase (1-16:0, 2-16:1), Golgi membrane, EC 4.1.1.65
   phosphatidyl-L-serine (1-16:0, 2-16:1) + H+ → CO2 + phosphatidylethanolamine (1-16:0, 2-16:1)  (Golgi membrane)
   Genes: YGR170W [Seq_2029]
   Evidence: PMID 22345606

384. PS decarboxylase (1-16:1, 2-16:1), Golgi membrane, EC 4.1.1.65
   H+ + phosphatidyl-L-serine (1-16:1, 2-16:1) → CO2 + phosphatidylethanolamine (1-16:1, 2-16:1)  (Golgi membrane)
   Genes: YGR170W [Seq_2029]
   Evidence: PMID 22345606

385. PS decarboxylase (1-18:0, 2-16:1), Golgi membrane, EC 4.1.1.65
   H+ + phosphatidyl-L-serine (1-18:0, 2-16:1) → CO2 + phosphatidylethanolamine (1-18:0, 2-16:1)  (Golgi membrane)
   Genes: YGR170W [Seq_2029]
   Evidence: PMID 22345606

386. PS decarboxylase (1-18:1, 2-16:1), Golgi membrane, EC 4.1.1.65
   H+ + phosphatidyl-L-serine (1-18:1, 2-16:1) → CO2 + phosphatidylethanolamine (1-18:1, 2-16:1)  (Golgi membrane)
   Genes: YGR170W [Seq_2029]
   Evidence: PMID 22345606

387. PS decarboxylase (1-16:0, 2-18:1), Golgi membrane, EC 4.1.1.65
   H+ + phosphatidyl-L-serine (1-16:0, 2-18:1) → CO2 + phosphatidylethanolamine (1-16:0, 2-18:1)  (Golgi membrane)
   Genes: YGR170W [Seq_2029]
   Evidence: PMID 22345606

388. PS decarboxylase (1-16:1, 2-18:1), Golgi membrane, EC 4.1.1.65
   H+ + phosphatidyl-L-serine (1-16:1, 2-18:1) → CO2 + phosphatidylethanolamine (1-16:1, 2-18:1)  (Golgi membrane)
   Genes: YGR170W [Seq_2029]
   Evidence: PMID 22345606

389. PS decarboxylase (1-18:0, 2-18:1), Golgi membrane, EC 4.1.1.65
   H+ + phosphatidyl-L-serine (1-18:0, 2-18:1) → CO2 + phosphatidylethanolamine (1-18:0, 2-18:1)  (Golgi membrane)
   Genes: YGR170W [Seq_2029]
   Evidence: PMID 22345606

390. PS decarboxylase (1-18:1, 2-18:1), Golgi membrane, EC 4.1.1.65
   H+ + phosphatidyl-L-serine (1-18:1, 2-18:1) → CO2 + phosphatidylethanolamine (1-18:1, 2-18:1)  (Golgi membrane)
   Genes: YGR170W [Seq_2029]
   Evidence: PMID 22345606

391. PS decarboxylase (1-16:0, 2-16:1), vacuolar membrane, EC 4.1.1.65
   phosphatidyl-L-serine (1-16:0, 2-16:1) + H+ → CO2 + phosphatidylethanolamine (1-16:0, 2-16:1)  (vacuolar membrane)
   Genes: YGR170W [Seq_2029]
   Evidence: PMID 22345606

392. PS decarboxylase (1-16:1, 2-16:1), vacuolar membrane, EC 4.1.1.65
   H+ + phosphatidyl-L-serine (1-16:1, 2-16:1) → CO2 + phosphatidylethanolamine (1-16:1, 2-16:1)  (vacuolar membrane)
   Genes: YGR170W [Seq_2029]
   Evidence: PMID 22345606

393. PS decarboxylase (1-18:0, 2-16:1), vacuolar membrane, EC 4.1.1.65
   H+ + phosphatidyl-L-serine (1-18:0, 2-16:1) → CO2 + phosphatidylethanolamine (1-18:0, 2-16:1)  (vacuolar membrane)
   Genes: YGR170W [Seq_2029]
   Evidence: PMID 22345606

394. PS decarboxylase (1-18:1, 2-16:1), vacuolar membrane, EC 4.1.1.65
   H+ + phosphatidyl-L-serine (1-18:1, 2-16:1) → CO2 + phosphatidylethanolamine (1-18:1, 2-16:1)  (vacuolar membrane)
   Genes: YGR170W [Seq_2029]
   Evidence: PMID 22345606

395. PS decarboxylase (1-16:0, 2-18:1), vacuolar membrane, EC 4.1.1.65
   H+ + phosphatidyl-L-serine (1-16:0, 2-18:1) → CO2 + phosphatidylethanolamine (1-16:0, 2-18:1)  (vacuolar membrane)
   Genes: YGR170W [Seq_2029]
   Evidence: PMID 22345606

396. PS decarboxylase (1-16:1, 2-18:1), vacuolar membrane, EC 4.1.1.65
   H+ + phosphatidyl-L-serine (1-16:1, 2-18:1) → CO2 + phosphatidylethanolamine (1-16:1, 2-18:1)  (vacuolar membrane)
   Genes: YGR170W [Seq_2029]
   Evidence: PMID 22345606

397. PS decarboxylase (1-18:0, 2-18:1), vacuolar membrane, EC 4.1.1.65
   H+ + phosphatidyl-L-serine (1-18:0, 2-18:1) → CO2 + phosphatidylethanolamine (1-18:0, 2-18:1)  (vacuolar membrane)
   Genes: YGR170W [Seq_2029]
   Evidence: PMID 22345606

398. PS decarboxylase (1-18:1, 2-18:1), vacuolar membrane, EC 4.1.1.65
   H+ + phosphatidyl-L-serine (1-18:1, 2-18:1) → CO2 + phosphatidylethanolamine (1-18:1, 2-18:1)  (vacuolar membrane)
   Genes: YGR170W [Seq_2029]
   Evidence: PMID 22345606

399. PC phospholipase B (1-16:0, 2-16:1), cell envelope, EC 3.1.1.5
   phosphatidylcholine (1-16:0, 2-16:1) + H2O → H+ + 1-acylglycerophosphocholine (16:0) + palmitoleate  (cell envelope)
   Genes: YMR006C [Seq_1136] or YMR006C [Seq_2308] or CIC11T00000003222
   Evidence: PMID 22345606

400. LPC phospholipase B (16:0), cell envelope, EC 3.1.1.5
   H2O + 1-acylglycerophosphocholine (16:0) → H+ + sn-glycero-3-phosphocholine + palmitate  (cell envelope)
   Genes: YMR006C [Seq_1136] or YMR006C [Seq_2308] or CIC11T00000003222
   Evidence: PMID 22345606

401. PC phospholipase B (1-16:1, 2-16:1), cell envelope, EC 3.1.1.5
   H2O + phosphatidylcholine (1-16:1, 2-16:1) → H+ + palmitoleate + 1-acylglycerophosphocholine (16:1)  (cell envelope)
   Genes: YMR006C [Seq_1136] or YMR006C [Seq_2308] or CIC11T00000003222
   Evidence: PMID 22345606

402. LPC phospholipase B (16:1), cell envelope, EC 3.1.1.5
   H2O + 1-acylglycerophosphocholine (16:1) → H+ + sn-glycero-3-phosphocholine + palmitoleate  (cell envelope)
   Genes: YMR006C [Seq_1136] or YMR006C [Seq_2308] or CIC11T00000003222
   Evidence: PMID 22345606

403. PC phospholipase B (1-18:0, 2-16:1), cell envelope, EC 3.1.1.5
   H2O + phosphatidylcholine (1-18:0, 2-16:1) → H+ + palmitoleate + 1-acylglycerophosphocholine (18:0)  (cell envelope)
   Genes: YMR006C [Seq_1136] or YMR006C [Seq_2308] or CIC11T00000003222
   Evidence: PMID 22345606

404. LPC phospholipase B (18:0), cell envelope, EC 3.1.1.5
   H2O + 1-acylglycerophosphocholine (18:0) → H+ + sn-glycero-3-phosphocholine + stearate  (cell envelope)
   Genes: YMR006C [Seq_1136] or YMR006C [Seq_2308] or CIC11T00000003222
   Evidence: PMID 22345606

405. PC phospholipase B (1-18:1, 2-16:1), cell envelope, EC 3.1.1.5
   H2O + phosphatidylcholine (1-18:1, 2-16:1) → H+ + palmitoleate + 1-acylglycerophosphocholine (18:1)  (cell envelope)
   Genes: YMR006C [Seq_1136] or YMR006C [Seq_2308] or CIC11T00000003222
   Evidence: PMID 22345606

406. LPC phospholipase B (18:1), cell envelope, EC 3.1.1.5
   H2O + 1-acylglycerophosphocholine (18:1) → H+ + sn-glycero-3-phosphocholine + oleate  (cell envelope)
   Genes: YMR006C [Seq_1136] or YMR006C [Seq_2308] or CIC11T00000003222
   Evidence: PMID 22345606

407. PC phospholipase B (1-16:0, 2-18:1), cell envelope, EC 3.1.1.5
   H2O + phosphatidylcholine (1-16:0, 2-18:1) → H+ + 1-acylglycerophosphocholine (16:0) + oleate  (cell envelope)
   Genes: YMR006C [Seq_1136] or YMR006C [Seq_2308] or CIC11T00000003222
   Evidence: PMID 22345606

408. PC phospholipase B (1-16:1, 2-18:1), cell envelope, EC 3.1.1.5
   H2O + phosphatidylcholine (1-16:1, 2-18:1) → H+ + 1-acylglycerophosphocholine (16:1) + oleate  (cell envelope)
   Genes: YMR006C [Seq_1136] or YMR006C [Seq_2308] or CIC11T00000003222
   Evidence: PMID 22345606

409. PC phospholipase B (1-18:0, 2-18:1), cell envelope, EC 3.1.1.5
   H2O + phosphatidylcholine (1-18:0, 2-18:1) → H+ + 1-acylglycerophosphocholine (18:0) + oleate  (cell envelope)
   Genes: YMR006C [Seq_1136] or YMR006C [Seq_2308] or CIC11T00000003222
   Evidence: PMID 22345606

410. PC phospholipase B (1-18:1, 2-18:1), cell envelope, EC 3.1.1.5
   H2O + phosphatidylcholine (1-18:1, 2-18:1) → H+ + 1-acylglycerophosphocholine (18:1) + oleate  (cell envelope)
   Genes: YMR006C [Seq_1136] or YMR006C [Seq_2308] or CIC11T00000003222
   Evidence: PMID 22345606

411. PE phospholipase B (1-16:0, 2-16:1), cell envelope, EC 3.1.1.5
   H2O + phosphatidylethanolamine (1-16:0, 2-16:1) → H+ + palmitoleate + 1-acylglycerophosphoethanolamine (16:0)  (cell envelope)
   Genes: YMR006C [Seq_1136] or YMR006C [Seq_2308] or CIC11T00000003222
   Evidence: PMID 22345606

412. LPE phospholipase B (16:0), cell envelope, EC 3.1.1.5
   H2O + 1-acylglycerophosphoethanolamine (16:0) → H+ + palmitate + sn-glycero-3-phosphoethanolamine  (cell envelope)
   Genes: YMR006C [Seq_1136] or YMR006C [Seq_2308] or CIC11T00000003222
   Evidence: PMID 22345606

413. PE phospholipase B (1-16:1, 2-16:1), cell envelope, EC 3.1.1.5
   H2O + phosphatidylethanolamine (1-16:1, 2-16:1) → H+ + palmitoleate + 1-acylglycerophosphoethanolamine (16:1)  (cell envelope)
   Genes: YMR006C [Seq_1136] or YMR006C [Seq_2308] or CIC11T00000003222
   Evidence: PMID 22345606

414. LPE phospholipase B (16:1), cell envelope, EC 3.1.1.5
   H2O + 1-acylglycerophosphoethanolamine (16:1) → H+ + palmitoleate + sn-glycero-3-phosphoethanolamine  (cell envelope)
   Genes: YMR006C [Seq_1136] or YMR006C [Seq_2308] or CIC11T00000003222
   Evidence: PMID 22345606

415. PE phospholipase B (1-18:0, 2-16:1), cell envelope, EC 3.1.1.5
   H2O + phosphatidylethanolamine (1-18:0, 2-16:1) → H+ + palmitoleate + 1-acylglycerophosphoethanolamine (18:0)  (cell envelope)
   Genes: YMR006C [Seq_1136] or YMR006C [Seq_2308] or CIC11T00000003222
   Evidence: PMID 22345606

416. LPE phospholipase B (18:0), cell envelope, EC 3.1.1.5
   H2O + 1-acylglycerophosphoethanolamine (18:0) → H+ + stearate + sn-glycero-3-phosphoethanolamine  (cell envelope)
   Genes: YMR006C [Seq_1136] or YMR006C [Seq_2308] or CIC11T00000003222
   Evidence: PMID 22345606

417. PE phospholipase B (1-18:1, 2-16:1), cell envelope, EC 3.1.1.5
   H2O + phosphatidylethanolamine (1-18:1, 2-16:1) → H+ + palmitoleate + 1-acylglycerophosphoethanolamine (18:1)  (cell envelope)
   Genes: YMR006C [Seq_1136] or YMR006C [Seq_2308] or CIC11T00000003222
   Evidence: PMID 22345606

418. LPE phospholipase B (18:1), cell envelope, EC 3.1.1.5
   H2O + 1-acylglycerophosphoethanolamine (18:1) → H+ + oleate + sn-glycero-3-phosphoethanolamine  (cell envelope)
   Genes: YMR006C [Seq_1136] or YMR006C [Seq_2308] or CIC11T00000003222
   Evidence: PMID 22345606

419. PE phospholipase B (1-16:0, 2-18:1), cell envelope, EC 3.1.1.5
   H2O + phosphatidylethanolamine (1-16:0, 2-18:1) → H+ + oleate + 1-acylglycerophosphoethanolamine (16:0)  (cell envelope)
   Genes: YMR006C [Seq_1136] or YMR006C [Seq_2308] or CIC11T00000003222
   Evidence: PMID 22345606

420. PE phospholipase B (1-16:1, 2-18:1), cell envelope, EC 3.1.1.5
   H2O + phosphatidylethanolamine (1-16:1, 2-18:1) → H+ + oleate + 1-acylglycerophosphoethanolamine (16:1)  (cell envelope)
   Genes: YMR006C [Seq_1136] or YMR006C [Seq_2308] or CIC11T00000003222
   Evidence: PMID 22345606

421. PE phospholipase B (1-18:0, 2-18:1), cell envelope, EC 3.1.1.5
   H2O + phosphatidylethanolamine (1-18:0, 2-18:1) → H+ + oleate + 1-acylglycerophosphoethanolamine (18:0)  (cell envelope)
   Genes: YMR006C [Seq_1136] or YMR006C [Seq_2308] or CIC11T00000003222
   Evidence: PMID 22345606

422. PE phospholipase B (1-18:1, 2-18:1), cell envelope, EC 3.1.1.5
   H2O + phosphatidylethanolamine (1-18:1, 2-18:1) → H+ + oleate + 1-acylglycerophosphoethanolamine (18:1)  (cell envelope)
   Genes: YMR006C [Seq_1136] or YMR006C [Seq_2308] or CIC11T00000003222
   Evidence: PMID 22345606

423. PS phospholipase B (1-16:0, 2-16:1), cell envelope, EC 3.1.1.5
   H2O + phosphatidyl-L-serine (1-16:0, 2-16:1) → H+ + palmitoleate + 1-acylglycerophosphoserine (16:0)  (cell envelope)
   Genes: YMR006C [Seq_1136] or YMR006C [Seq_2308] or CIC11T00000003222
   Evidence: PMID 22345606

424. LPS phospholipase B (16:0), cell envelope, EC 3.1.1.5
   H2O + 1-acylglycerophosphoserine (16:0) → H+ + palmitate + sn-glycero-3-phosphoserine  (cell envelope)
   Genes: YMR006C [Seq_1136] or YMR006C [Seq_2308] or CIC11T00000003222
   Evidence: PMID 22345606

425. PS phospholipase B (1-16:1, 2-16:1), cell envelope, EC 3.1.1.5
   H2O + phosphatidyl-L-serine (1-16:1, 2-16:1) → H+ + palmitoleate + 1-acylglycerophosphoserine (16:1)  (cell envelope)
   Genes: YMR006C [Seq_1136] or YMR006C [Seq_2308] or CIC11T00000003222
   Evidence: PMID 22345606

426. LPS phospholipase B (16:1), cell envelope, EC 3.1.1.5
   H2O + 1-acylglycerophosphoserine (16:1) → H+ + palmitoleate + sn-glycero-3-phosphoserine  (cell envelope)
   Genes: YMR006C [Seq_1136] or YMR006C [Seq_2308] or CIC11T00000003222
   Evidence: PMID 22345606

427. PS phospholipase B (1-18:0, 2-16:1), cell envelope, EC 3.1.1.5
   H2O + phosphatidyl-L-serine (1-18:0, 2-16:1) → H+ + palmitoleate + 1-acylglycerophosphoserine (18:0)  (cell envelope)
   Genes: YMR006C [Seq_1136] or YMR006C [Seq_2308] or CIC11T00000003222
   Evidence: PMID 22345606

428. LPS phospholipase B (18:0), cell envelope, EC 3.1.1.5
   H2O + 1-acylglycerophosphoserine (18:0) → H+ + stearate + sn-glycero-3-phosphoserine  (cell envelope)
   Genes: YMR006C [Seq_1136] or YMR006C [Seq_2308] or CIC11T00000003222
   Evidence: PMID 22345606

429. PS phospholipase B (1-18:1, 2-16:1), cell envelope, EC 3.1.1.5
   H2O + phosphatidyl-L-serine (1-18:1, 2-16:1) → H+ + palmitoleate + 1-acylglycerophosphoserine (18:1)  (cell envelope)
   Genes: YMR006C [Seq_1136] or YMR006C [Seq_2308] or CIC11T00000003222
   Evidence: PMID 22345606

430. LPS phospholipase B (18:1), cell envelope, EC 3.1.1.5
   H2O + 1-acylglycerophosphoserine (18:1) → H+ + oleate + sn-glycero-3-phosphoserine  (cell envelope)
   Genes: YMR006C [Seq_1136] or YMR006C [Seq_2308] or CIC11T00000003222
   Evidence: PMID 22345606

431. PS phospholipase B (1-16:0, 2-18:1), cell envelope, EC 3.1.1.5
   H2O + phosphatidyl-L-serine (1-16:0, 2-18:1) → H+ + oleate + 1-acylglycerophosphoserine (16:0)  (cell envelope)
   Genes: YMR006C [Seq_1136] or YMR006C [Seq_2308] or CIC11T00000003222
   Evidence: PMID 22345606

432. PS phospholipase B (1-16:1, 2-18:1), cell envelope, EC 3.1.1.5
   H2O + phosphatidyl-L-serine (1-16:1, 2-18:1) → H+ + oleate + 1-acylglycerophosphoserine (16:1)  (cell envelope)
   Genes: YMR006C [Seq_1136] or YMR006C [Seq_2308] or CIC11T00000003222
   Evidence: PMID 22345606

433. PS phospholipase B (1-18:0, 2-18:1), cell envelope, EC 3.1.1.5
   H2O + phosphatidyl-L-serine (1-18:0, 2-18:1) → H+ + oleate + 1-acylglycerophosphoserine (18:0)  (cell envelope)
   Genes: YMR006C [Seq_1136] or YMR006C [Seq_2308] or CIC11T00000003222
   Evidence: PMID 22345606

434. PS phospholipase B (1-18:1, 2-18:1), cell envelope, EC 3.1.1.5
   H2O + phosphatidyl-L-serine (1-18:1, 2-18:1) → H+ + oleate + 1-acylglycerophosphoserine (18:1)  (cell envelope)
   Genes: YMR006C [Seq_1136] or YMR006C [Seq_2308] or CIC11T00000003222
   Evidence: PMID 22345606

435. PI phospholipase B (1-16:0, 2-16:1), cell envelope, EC 3.1.1.5
   1-phosphatidyl-1D-myo-inositol (1-16:0, 2-16:1) + H2O → H+ + palmitoleate + 1-acylglycerophosphoinositol (16:0)  (cell envelope)
   Genes: YMR006C [Seq_1136] or YMR006C [Seq_2308] or CIC11T00000003222
   Evidence: PMID 22345606

436. LPI phospholipase B (16:0), cell envelope, EC 3.1.1.5
   H2O + 1-acylglycerophosphoinositol (16:0) → H+ + palmitate + 1-(sn-glycero-3-phospho)-1D-myo-inositol  (cell envelope)
   Genes: YMR006C [Seq_1136] or YMR006C [Seq_2308] or CIC11T00000003222
   Evidence: PMID 22345606

437. PI phospholipase B (1-16:1, 2-16:1), cell envelope, EC 3.1.1.5
   1-phosphatidyl-1D-myo-inositol (1-16:1, 2-16:1) + H2O → H+ + palmitoleate + 1-acylglycerophosphoinositol (16:1)  (cell envelope)
   Genes: YMR006C [Seq_1136] or YMR006C [Seq_2308] or CIC11T00000003222
   Evidence: PMID 22345606

438. LPI phospholipase B (16:1), cell envelope, EC 3.1.1.5
   H2O + 1-acylglycerophosphoinositol (16:1) → H+ + palmitoleate + 1-(sn-glycero-3-phospho)-1D-myo-inositol  (cell envelope)
   Genes: YMR006C [Seq_1136] or YMR006C [Seq_2308] or CIC11T00000003222
   Evidence: PMID 22345606

439. PI phospholipase B (1-18:0, 2-16:1), cell envelope, EC 3.1.1.5
   1-phosphatidyl-1D-myo-inositol (1-18:0, 2-16:1) + H2O → H+ + palmitoleate + 1-acylglycerophosphoinositol (18:0)  (cell envelope)
   Genes: YMR006C [Seq_1136] or YMR006C [Seq_2308] or CIC11T00000003222
   Evidence: PMID 22345606

440. LPI phospholipase B (18:0), cell envelope, EC 3.1.1.5
   H2O + 1-acylglycerophosphoinositol (18:0) → H+ + stearate + 1-(sn-glycero-3-phospho)-1D-myo-inositol  (cell envelope)
   Genes: YMR006C [Seq_1136] or YMR006C [Seq_2308] or CIC11T00000003222
   Evidence: PMID 22345606

441. PI phospholipase B (1-18:1, 2-16:1), cell envelope, EC 3.1.1.5
   1-phosphatidyl-1D-myo-inositol (1-18:1, 2-16:1) + H2O → H+ + palmitoleate + 1-acylglycerophosphoinositol (18:1)  (cell envelope)
   Genes: YMR006C [Seq_1136] or YMR006C [Seq_2308] or CIC11T00000003222
   Evidence: PMID 22345606

442. LPI phospholipase B (18:1), cell envelope, EC 3.1.1.5
   H2O + 1-acylglycerophosphoinositol (18:1) → H+ + oleate + 1-(sn-glycero-3-phospho)-1D-myo-inositol  (cell envelope)
   Genes: YMR006C [Seq_1136] or YMR006C [Seq_2308] or CIC11T00000003222
   Evidence: PMID 22345606

443. PI phospholipase B (1-16:0, 2-18:1), cell envelope, EC 3.1.1.5
   1-phosphatidyl-1D-myo-inositol (1-16:0, 2-18:1) + H2O → H+ + oleate + 1-acylglycerophosphoinositol (16:0)  (cell envelope)
   Genes: YMR006C [Seq_1136] or YMR006C [Seq_2308] or CIC11T00000003222
   Evidence: PMID 22345606

Subsystem: Glycerophospholipid metabolism